# Phosphoribosylaminoimidazole-succinocarboxamide synthase (purC, PA1013); also called SAICAR synthetase

Organism: Pseudomonas aeruginosa PAO1
General function: Involved in ATP binding
Specific function: ATP + 5-amino-1-(5-phospho-D- ribosyl)imidazole-4-carboxylate + L-aspartate = ADP + phosphate + (S)-2-(5-amino-1-(5-phospho-D-ribosyl)imidazole-4- carboxamido)succinate

## Metabolites
5-Amino-1-(5-phospho-D-ribosyl)imidazole-4-carboxylate; Adenosine triphosphate; ADP; Hydrogen ion; Inorganic phosphate; L-Aspartic acid; Phosphate; SAICAR

## Gene Ontology
Function: acid-amino acid ligase activity; adenyl nucleotide binding; adenyl ribonucleotide binding; ATP binding; binding; catalytic activity; ligase activity; ligase activity, forming carbon-nitrogen bonds; nucleoside binding; phosphoribosylaminoimidazolesuccinocarboxamide synthase activity; purine nucleoside binding
Process: cellular nitrogen compound metabolic process; metabolic process; nitrogen compound metabolic process; nucleobase, nucleoside and nucleotide metabolic process; nucleobase, nucleoside, nucleotide and nucleic acid metabolic process; nucleoside phosphate metabolic process; nucleotide metabolic process; purine nucleotide biosynthetic process; purine nucleotide metabolic process